Organism: Homo sapiens

Regulation collected from pathway and interaction resources:
1. FOXP3 (Forkhead box protein P3) regulates transcription of [this gene product] [HTRIdb; PMID 20554955]
2. STAT5A (Signal transducer and activator of transcription 5A) induces transcription of [this gene product] [ExTRI, GEREDB, TFactS; PMID 12649593]
3. STAT5B (Signal transducer and activator of transcription 5B) induces transcription of [this gene product] [TFactS; PMID 12649593]

Intercellular roles and location: intracellular, transmembrane

Target: DPAGT1
Identifier: Q9H3H5
Protein name: UDP-N-acetylglucosamine--dolichyl-phosphate N-acetylglucosaminephosphotransferase